glucan phosphate
Mus musculus, Comparative Toxicogenomics Database, MeSH C480175

Interactions in context:
- glucan phosphate inhibits the reaction [[CLEC7A protein binds to Zymosan] which results in increased expression of IL10 protein] (PMID 15845454)
- glucan phosphate inhibits the reaction [[CLEC7A protein binds to Zymosan] which results in increased expression of IL2 protein] (PMID 15845454)
- glucan phosphate inhibits the reaction [Zymosan results in increased expression of IL10 protein] (PMID 15845454)
- glucan phosphate inhibits the reaction [Zymosan results in increased expression of IL12B protein] (PMID 15845454)
- glucan phosphate inhibits the reaction [Zymosan results in increased expression of IL2 protein] (PMID 15845454)
- glucan phosphate inhibits the reaction [Zymosan results in increased activity of MAPK1 protein] (PMID 17458858)
- glucan phosphate inhibits the reaction [Zymosan results in increased activity of MAPK3 protein] (PMID 17458858)
